Organism: Homo sapiens
Source: DisGeNet, disease

Members (5):
ALX1, ALX3, ALX4, EFNB1, IRX5

Category: Frontonasal dysplasia